Organism: Vesicomyosocius okutanii subsp. Calyptogena okutanii (strain HA)

Sub-pathway: isopentenyl diphosphate from 1-deoxy-D-xylulose 5-phosphate
Step 1 of 6: 1-deoxy-D-xylulose 5-phosphate reductoisomerase, gene dxr (COSY_0025), UniProt A5CY29, EC 1.1.1.267
  1-deoxy-D-xylulose 5-phosphate + NADPH + H(+) => 2-C-methyl-D-erythritol 4-phosphate + NADP(+) [RHEA:13717]
  Cofactors: Mg(2+), Mn(2+)
  Evidence for the pathway: by sequence model
Step 2 of 6: 2-C-methyl-D-erythritol 4-phosphate cytidylyltransferase, gene ispD (COSY_0697), UniProt A5CW51, EC 2.7.7.60
  2-C-methyl-D-erythritol 4-phosphate + CTP + H(+) = 4-CDP-2-C-methyl-D-erythritol + diphosphate [RHEA:13429]
  Evidence for the pathway: by sequence model
Step 3 of 6: 4-diphosphocytidyl-2-C-methyl-D-erythritol kinase, gene ispE (COSY_0115), UniProt A5CXR1, EC 2.7.1.148
  4-CDP-2-C-methyl-D-erythritol + ATP = 4-CDP-2-C-methyl-D-erythritol 2-phosphate + ADP + H(+) [RHEA:18437]
  Evidence for the pathway: by sequence model
Step 5 of 6: 4-hydroxy-3-methylbut-2-en-1-yl diphosphate synthase (flavodoxin), gene ispG (COSY_0358), UniProt A5CX35, EC 1.17.7.3
  (2E)-4-hydroxy-3-methylbut-2-enyl diphosphate + oxidized [flavodoxin] + H2O + 2 H(+) = 2-C-methyl-D-erythritol 2,4-cyclic diphosphate + reduced [flavodoxin] [RHEA:43604]
  Cofactors: [4Fe-4S] cluster
  Evidence for the pathway: by sequence model
Step 6 of 6: 4-hydroxy-3-methylbut-2-enyl diphosphate reductase, gene ispH (COSY_0924), UniProt A5CVK1, EC 1.17.7.4
  isopentenyl diphosphate + 2 oxidized [2Fe-2S]-[ferredoxin] + H2O = (2E)-4-hydroxy-3-methylbut-2-enyl diphosphate + 2 reduced [2Fe-2S]-[ferredoxin] + 2 H(+) [RHEA:24488]
  dimethylallyl diphosphate + 2 oxidized [2Fe-2S]-[ferredoxin] + H2O = (2E)-4-hydroxy-3-methylbut-2-enyl diphosphate + 2 reduced [2Fe-2S]-[ferredoxin] + 2 H(+) [RHEA:24825]
  Cofactors: [4Fe-4S] cluster
  Function: Catalyzes the conversion of 1-hydroxy-2-methyl-2-(E)-butenyl 4-diphosphate (HMBPP) into a mixture of isopentenyl diphosphate (IPP) and dimethylallyl diphosphate (DMAPP). Acts in the terminal step of the DOXP/MEP pathway for isoprenoid precursor biosynthesis.
  Evidence for the pathway: by sequence model

Pathway: isopentenyl diphosphate biosynthesis via DXP pathway (isoprenoid biosynthesis) in Vesicomyosocius okutanii subsp. Calyptogena okutanii (strain HA).
